Demethoxycurcumin (cpd17839) in ModelSEED biochemistry

formula C20H18O5, charge 0; SMILES COc1cc(/C=C/C(O)=C/C(=O)/C=C/c2ccc(O)cc2)ccc1O; InChIKey UEPVWRDHSPMIAZ-IZTHOABVSA-N

Synonyms: (1E,6E)-1-(4-hydroxy-3-methoxyphenyl)-7-(4-hydroxyphenyl)-1,6-heptadiene-3,5-dione; (1E,6E)-1-(4-hydroxy-3-methoxyphenyl)-7-(4-hydroxyphenyl)-hepta-1,6-diene-3,5-dione; (1E,6E)-1-(4-hydroxy-3-methoxyphenyl)-7-(4-hydroxyphenyl)hepta-1,6-diene-3,5-dione; 4-hydroxycinnamoyl(feroyl)methane; 4-hydroxycinnamoyl(feruloyl)methane; BHCFM; curcuminII; desmethoxycurcumin

KEGG C17742; MetaCyc CPD-12187; ChEBI 65737

Formed in:
- H2O + Feruloyl-CoA + p-Coumaroyl-diketide-CoA <=> 2 CoA + CO2 + Demethoxycurcumin (rxn14284, EC 2.3.1.-, 2.3.1.217)
- H2O + 4-Coumaroyl-CoA + Feruloyl-diketide-CoA <=> 2 CoA + CO2 + Demethoxycurcumin (rxn14400, EC 2.3.1.-)
- Bisdemethoxycurcumin => Demethoxycurcumin (rxn15799)
- H2O + 4-Coumaroyl-CoA + (E)-feruloylacetyl-CoA <=> 2 CoA + CO2 + Demethoxycurcumin (rxn50350)
- H+ + Feruloyl-CoA + (4E)-5-(4-hydroxyphenyl)-3-oxopent-4-enoic acid <=> CoA + CO2 + Demethoxycurcumin (rxn58754)
- H+ + 4-Coumaroyl-CoA + feruloyl diketide <=> CoA + CO2 + Demethoxycurcumin (rxn59983)
Consumed in:
- Demethoxycurcumin => Curcumin (rxn15800)